microRNA: hsa-miR-4482-3p
Species: Mus musculus
Database: miRTarBase
Content: experimentally tested microRNA to target interactions; genes are those of the organism named

Weak evidence from HITS-CLIP聽, PMID 24038734 (1):
- Vav3 (vav guanine nucleotide exchange factor 3)
